Ortholog: ATP-citrate lyase beta-subunit
KEGG ortholog K15231
Symbol: aclB
EC: 2.3.3.8

Reactions catalysed:
ATP + Citrate + CoA <=> ADP + Orthophosphate + Acetyl-CoA + Oxaloacetate (R00352)

Pathways:
Citrate cycle (TCA cycle) (map00020)
Carbon fixation pathways in prokaryotes (map00720)
Metabolic pathways (map01100)
Biosynthesis of secondary metabolites (map01110)
Microbial metabolism in diverse environments (map01120)
Carbon metabolism (map01200)

Modules:
Reductive citrate cycle (Arnon-Buchanan cycle) (M00173)

Functional classification:
Enzymes > 2. Transferases > 2.3  Acyltransferases > 2.3.3  Acyl groups converted into alkyl groups on transfer > 2.3.3.8  ATP citrate synthase

Cross-references:
GO: 0003878

References:
Aoshima M et al. A novel enzyme, citryl-CoA lyase, catalysing the second step of the citrate cleavage reaction in Hydrogenobacter thermophilus TK-6. Mol Microbiol 52:763-70 (2004) doi:10.1111/j.1365-2958.2004.04010.x
